# DASH complex subunit SPC34
KEGG ortholog K11573
Symbol: SPC34

## Functional classification
* KEGG Orthology (KO) > Brite Hierarchies > Protein families: genetic information processing > Chromosome and associated proteins
* Chromosome and associated proteins > Eukaryotic type > Centromeric chromatin formation proteins > Kinetochore proteins > DASH complex

## Genes in model organisms
* Saccharomyces cerevisiae (budding yeast): SPC34

## References
* Ikeuchi A et al. Exhaustive identification of interaction domains using a high-throughput method based on two-hybrid screening and PCR-convergence: molecular dissection of a kinetochore subunit Spc34p. Nucleic Acids Res 31:6953-62 (2003) doi:10.1093/nar/gkg888
* Westermann S et al. Formation of a dynamic kinetochore- microtubule interface through assembly of the Dam1 ring complex. Mol Cell 17:277-90 (2005) doi:10.1016/j.molcel.2004.12.019
